iAM_Pk459: Transport, Golgi
Organism: Plasmodium knowlesi strain H
2 reactions.
The model file names no subsystems; reactions are grouped by the subsystem or pathway that their identifiers have in BiGG, VMH, KEGG or MetaCyc, so a group may be only a fragment of its pathway.

reaction | equation | compartment | EC | gene rule | PMID
AHCYStg: S-Adenosylhomocysteine transport, Golgi | S-Adenosyl-L-homocysteine [cytosol] ⇌ S-Adenosyl-L-homocysteine [golgi apparatus] | several | - | - | -
AMETtg: S-Adenosyl-L-methionine transport (Golgi) | S-Adenosyl-L-methionine [cytosol] ⇌ S-Adenosyl-L-methionine [golgi apparatus] | several | - | - | -